Curated chemical-gene interactions, Comparative Toxicogenomics Database
Organism: Homo sapiens

Interactions in context:
- the compound promotes the reaction [Oxygen deficiency results in increased secretion of DIABLO protein] (PMID 17671207)

Compound: 3-hydroxy-4-pentenoic acid (MeSH C080194)
